Organism: Saccharomyces cerevisiae S288c
Source: YEASTRACT+
Targets: 2 genes: 1 with DNA binding evidence, 2 with expression evidence, 1 with both
Sign: positive means that the factor raises the gene's expression

DNA footprinting (direct evidence; Wang 1997, PMID 9020190). Strain S288c. Condition: in vitro. Genes bound (1):
MAL62

Northern blot - wt vs TF mutant (indirect evidence; Chang 1988, PMID 3058330). Strain 269-5B. Condition: YP Maltose medium. Genes positively regulated (2):
MAL61, MAL62

Regulon: MAL63 regulon
Systematic name: YSC0015
